Organism: Saccharomyces cerevisiae S288C
General function: vesicle-mediated transport
Specific function: Required for cell fusion. Negatively regulates Sho1p signaling to ensure efficient cell fusion.Interacts with SHO1.

Pathways
Stress-activated signalling pathways: pheromone stress test 1 (PW012843)

Gene Ontology
Function: regulation of termination of mating projection growth; integral component of plasma membrane; cytogamy; vesicle-mediated transport; mating projection tip; cell cortex; trans-Golgi network; ARF guanyl-nucleotide exchange factor activity; cortical protein anchoring

Protein: Nuclear fusion protein FUS1 (FUS1, YCL027W, UniProt P11710)